peptido-conjugates in tissue regeneration biosynthesis

Organisms with evidence: Homo sapiens
Source: MetaCyc
The source copy stores no step order; order and directions below are inferred from shared metabolites.

Reaction steps:
1. a [glycerolipid]-(4Z,7Z,10Z,13Z,16Z,19Z)-docosahexaenoate + H2O => (4Z,7Z,10Z,13Z,16Z,19Z)-docosahexaenoate + a glycerolipid + H+ (EC 3.1.1.4; RXN-16138)
   no enzyme is linked to this step in the database
2. (4Z,7Z,10Z,13Z,16Z,19Z)-docosahexaenoate + oxygen => 17S-hydroperoxydocosahexaenoate (EC 1.13.11.33; RXN66-510)
   enzyme: 17S-H(p)DHA synthase [Homo sapiens], encoded by ALOX15 (P16050); located in plasma membrane (sensu Animalia)
3. 17S-hydroperoxydocosahexaenoate + 2 glutathione => (17S)-hydroxydocosahexaenoate + glutathione disulfide + H2O (EC 1.11.1.12; RXN-16206)
   enzyme: phospholipid-hydroperoxide glutathione peroxidase GPX4, gene not recorded
4. (17S)-hydroxydocosahexaenoate + oxygen => (7S,17S)-17-hydroxy-7-hydroperoxydocosahexaenoate (EC 1.13.11.34; RXN66-511)
   enzyme: (17S)-hydroxydocosahexaenoate 7-lipoxygenase [Homo sapiens], encoded by ALOX5 (P09917)
5. (7S,17S)-17-hydroxy-7-hydroperoxydocosahexaenoate => 7,8-epoxy-17S-hydroxy-docosahexaenoate + H2O (EC 1.13.11.34; RXN66-514)
   enzyme: (17S)-hydroxydocosahexaenoate 7-lipoxygenase [Homo sapiens], encoded by ALOX5 (P09917)
6. 7,8-epoxy-17S-hydroxy-docosahexaenoate + glutathione => RCTR1 (EC 4.4.1.20; RXN-23016)
   enzyme: (7S,8S)-epoxyresolvin-glutathione transferase, gene not recorded
7. RCTR1 + a proteinogenic amino acid => RCTR2 + an α-(γ-L-glutamyl)-L-amino acid (EC 2.3.2.2; RXN-23017)
   enzyme: gamma-glutamyl transferase, gene not recorded
8. RCTR2 + H2O => RCTR3 + glycine (EC 3.4.13.19; RXN-23018)
   enzyme: dipeptidase 1, gene not recorded
9. 17S-hydroperoxydocosahexaenoate => (16S,17S)-epoxy-protectin + H2O (EC 1.13.11.33; RXN-23005)
   enzyme: (17S)-HpDHA hydrolase, gene not recorded
   follows step 2
10. (16S,17S)-epoxy-protectin + glutathione => PCTR1 (EC 4.4.1.20; RXN-23004)
   enzyme: (16S,17S)-epoxyprotectin-glutathione transferase, gene not recorded
11. PCTR1 + a proteinogenic amino acid => an α-(γ-L-glutamyl)-L-amino acid + PCTR2 (EC 2.3.2.2; RXN-23012)
   enzyme: gamma-glutamyl transferase, gene not recorded
12. PCTR2 + H2O => PCTR3 + glycine (EC 3.4.13.19; RXN-23013)
   enzyme: dipeptidase 1, gene not recorded
13. (4Z,7Z,10Z,13Z,16Z,19Z)-docosahexaenoate + oxygen => (14S)-HpDHA (EC 1.13.11.31; RXN-23009)
   enzyme: docosahexaenoate (14S)-lipoxygenase, gene not recorded
   follows step 1
14. (14S)-HpDHA => (13S,14S)-epoxy-maresin + H2O (EC 1.13.11.31; RXN-23010)
   enzyme: (14S)-HpDHE hydrolase, gene not recorded
15. (13S,14S)-epoxy-maresin + glutathione => MCTR1 (EC 4.4.1.20; RXN-23003)
   enzyme: (13S,14S)-epoxymaresin-glutathione transferase, gene not recorded
16. MCTR1 + a proteinogenic amino acid => MCTR2 + an α-(γ-L-glutamyl)-L-amino acid (EC 2.3.2.2; RXN-23014)
   enzyme: gamma-glutamyl transferase, gene not recorded
17. MCTR2 + H2O => MCTR3 + glycine (EC 3.4.13.19; RXN-23015)
   enzyme: dipeptidase 1, gene not recorded

Genes (2): ALOX15, ALOX5

Identifier: PWY-8355
Synonyms: CTR biosynthesis
Pathway class: Specialized Pro-resolving Mediators Biosynthesis
Expected taxonomic range: Mammalia
